Pathway figure: Heatmap of DEGs in the carotenoid biosynthetic pathway of Disanthus cercidifolius var
Paper: Transcriptomic and metabolic analysis unveils the mechanism behind leaf color development in Disanthus cercidifolius var. longipes
. Xiaoming Tian, et al. Front Mol Biosci. 2024;11(NA). PMC10876866, F6

Caption: Heatmap of DEGs in the carotenoid biosynthetic pathway of Disanthus cercidifolius var. longipes. Note: DEGs were identified using limiting adjusted p-values < 0.05 and |log2 fold change (FC)| ≥1. Yellow ovals represent DEGs, and gray ovals indicate a difference in gene expression that was not significant. The color scale from minimum (blue) to maximum (red) indicates the levels of gene expression from low to high. In the heatmap, gene expression was calculated using Z-scores of Fragments Per Kilobase per Million (FPKM) mean values of three biological replicates. Cluster indicators on the right side of the heatmap denote the names of each gene
